Reaction: Acetate + GTP <-> GDP + Acetyl phosphate (SABIO-RK)

Escherichia coli: acetate kinase (EC 2.7.2.1), ackA (P0A6A3). Source: The inhibition of acetate, pyruvate, and 3-phosphogylcerate kinases by chromium adenosine triphosphate (PMID 4362687).
  GTP + Acetate => Acetyl phosphate + GDP; rate law Sequential ordered Bi Bi; pH 7, 25 °C; concentration(unknown compound) 0.0005 mg/ml, concentration(GTP) 4e-05 to 0.0002 M, concentration(Acetate) 0.02 to 0.05 M, Km(Acetate) 6e-05 ± 1e-05 M, Km(GTP) 6e-05 ± 2e-05 M, Vmax 0.0017 ± 0.00015 katal g^-1